Ortholog: arrestin domain-containing protein 4
KEGG ortholog K26230
Symbol: ARRDC4

Functional classification
- KEGG Orthology (KO) > Brite Hierarchies > Protein families: genetic information processing > Membrane trafficking
- Membrane trafficking > Endosome - Lysosome transport > Endosomal sorting complexes required for transport (ESCRT) > ESCRT associated proteins

Genes in model organisms
- Homo sapiens (human): ARRDC4
- Mus musculus (house mouse): Arrdc4
- Rattus norvegicus (rat): Arrdc4

Cross-references
- GO: 1990756

References
- Patwari P et al. Thioredoxin-independent regulation of metabolism by the alpha-arrestin proteins. J Biol Chem 284:24996-5003 (2009) PMID:19605364
